Organism: not recorded
Cofactors: FAD
EC: 1.8.1.4

Reactions catalysed
NAD + Protein N6-(dihydrolipoyl)lysine <=> Hydrogen Ion + NADH + Protein N6-(lipoyl)lysine

Enzyme or complex: Dihydrolipoyl dehydrogenase (dldh, UniProt Q803L1)